MNXR183791: reaction in the MetaNetX namespace

Reaction: Starch (MNXM725912) = a linear malto-oligosaccharide (MNXM8843)
Not balanced or not checked.

The same reaction in each source database:
- ModelSEED rxn40994: Starch = Linear-Malto-Oligosaccharides
